Regulon: RbkR regulon
Organism: Archaeoglobus fulgidus DSM 4304
Source: RegPrecise 3
Regulator type: Transcription factor
Size: 2 genes in 1 operons
Method: comparative genomics reconstruction; positions are relative to the first gene's start codon
Biological process: Riboflavin biosynthesis
Effector: Flavin mononucleotide
Regulator family: [Other]
Regulator locus tag: AF2106
Regulog: RbkR - Archaeoglobales

Regulated operons:
- rbkR-ribB. Site: TTTGAGGTGCTTCTCATA at 30 (score 5.7). Genes: rbkR (AF2106): DNA-binding HTH domain in riboflavin kinase / CTP-dependent archaeal riboflavin kinase; ribB (AF2107): 3,4-dihydroxy-2-butanone 4-phosphate synthase.
